Organism: Homo sapiens

Ligands in cell-cell communication lists:
1. CD59 (CD59 glycoprotein): listed by Cellinker (via LIANA)
2. TNFRSF6B (Tumor necrosis factor receptor superfamily member 6B): listed by HPMR (via LIANA); most lists have ligand and receptor the other way round

Receptor: TNFSF15
Protein name: Tumor necrosis factor ligand superfamily member 15